2-Dehydro-3-deoxy-D-galactonate 6-phosphate (cpd00945) in ModelSEED biochemistry

formula C6H8O9P, charge -3, mass 256.0; SMILES O=C([O-])C(=O)C[C@@H](O)[C@H](O)COP(=O)([O-])[O-]; InChIKey OVPRPPOVAXRCED-NQXXGFSBSA-K

Synonyms: 2-Dehydro-3-deoxy-6-phospho-D-galactonate; 2-dehydro-3-deoxy-6-phospho-D-galactonate; 2-dehydro-3-deoxy-D-galactonate-6-phosphate; 2-keto-3-deoxy-D-galactonate 6-phosphate; 2-keto-3-deoxy-D-galactonate-6-phosphate; 3-deoxy-6-O-phosphonato-D-threo-hex-2-ulosonate; 6-phosphonato-2-dehydro-3-deoxy-D-galactate; 6-phosphonato-2-dehydro-3-deoxy-D-galactate trianion

KEGG C01286; MetaCyc DEHYDRO-DEOXY-GALACTONATE-PHOSPHATE; ChEBI 58298; BiGG 2dh3dgal6p

Formed in:
- ATP + 2-Dehydro-3-deoxy-D-galactonate <=> ADP + H+ + 2-Dehydro-3-deoxy-D-galactonate 6-phosphate (rxn02429, EC 2.7.1.178, 2.7.1.58)
- ATP + 2-keto-3-deoxygluconate <=> ADP + H+ + 2-Dehydro-3-deoxy-D-galactonate 6-phosphate (rxn15220, EC 2.7.1.45)
- 6-Phospho-D-gluconate => H2O + 2-Dehydro-3-deoxy-D-galactonate 6-phosphate (rxn15296, EC 4.2.1.12)
Consumed in:
- 2-Dehydro-3-deoxy-D-galactonate 6-phosphate <=> Pyruvate + Glyceraldehyde3-phosphate (rxn00783, EC 4.1.2.21, 4.1.2.55)